NAD(+) biosynthesis in Drosophila willistoni (Fruit fly)

Class: Cofactor biosynthesis

Sub-pathway: quinolinate from L-kynurenine
Step 1 of 3: Kynurenine 3-monooxygenase, gene cn, UniProt P0CU30, EC 1.14.13.9
  L-kynurenine + NADPH + O2 + H(+) = 3-hydroxy-L-kynurenine + NADP(+) + H2O [RHEA:20545]
  Cofactors: FAD
  Location: Mitochondrion. Membrane; Multi-pass membrane protein
  Function: Catalyzes the hydroxylation of L-kynurenine (L-Kyn) to form 3-hydroxy-L-kynurenine (L-3OHKyn) (By similarity). 3-hydroxy-L-kynurenine is an essential precursor for the ommochrome pigment biosynthesis pathway involved in eye color (By similarity). Probably not involved in the synthesis of quinolinic acid (By similarity).
  Evidence for the pathway: by sequence model
